Reaction: D-glucose 6-phosphate + H(+) + ADP = ATP + levoglucosan + H2O
Mass and charge balanced.
Compounds:
- D-glucose 6-phosphate (MNXM1364111; chebi:61548), C6H11O9P, charge -2, SMILES O=P([O-])([O-])OC[C@H]1OC(O)[C@H](O)[C@@H](O)[C@@H]1O
- H(+) (MNXM1; mnx:PROTON), H, charge 1, SMILES [H+]
- ADP (MNXM40333; chebi:456216), C10H12N5O10P2, charge -3, SMILES NC1=NC=NC2=C1N=CN2[C@@H]1O[C@H](COP(=O)([O-])OP(=O)([O-])[O-])[C@@H](O)[C@H]1O
- ATP (MNXM3; chebi:30616), C10H12N5O13P3, charge -4, SMILES NC1=NC=NC2=C1N=CN2[C@@H]1O[C@H](COP(=O)([O-])OP(=O)([O-])OP(=O)([O-])[O-])[C@@H](O)[C@H]1O
- levoglucosan (MNXM60012; chebi:30997), C6H10O5, charge 0, SMILES O[C@@H]1[C@@H](O)[C@@H]2OC[C@@H](O2)[C@H]1O
- H2O (WATER; mnx:WATER), H2O, charge 0, SMILES [H]O[H]

The same reaction in each source database:
- KEGG: ATP + Levoglucosan + H2O <=> ADP + D-Glucose 6-phosphate
- MetaCyc: levoglucosan + ATP + H2O => D-glucopyranose 6-phosphate + ADP + H+
- Rhea: levoglucosan + ATP + H2O = D-glucose 6-phosphate + ADP + H(+)
- ModelSEED: H2O + ATP + 1,6-Anhydro-beta-D-glucose = ADP + H+ + D-glucose-6-phosphate

Names: ATP:1,6-anhydro-beta-D-glucopyranose 6-phosphotransferase (hydrolyzing); levoglucosan kinase
EC numbers: 2.7.1.232 (levoglucosan kinase); 2.7.1.M14
Source identifiers: KEGG R12746, MetaCyc RXN-18663, Rhea 63428, ModelSEED rxn41002
MetaNetX MNXR183798
